iY75_1357: Murein Recycling
Organism: Escherichia coli str. K-12 substr. W3110
38 reactions and 29 genes.

1. D-alanine-D-alanine dipeptidase (ALAALAD), EC 3.4.13.22
   D-Alanyl-D-alanine + H2O → 2 D-Alanine  (cytosol)
   Genes: Y7U_RS07815

2. Murein L,D-endopeptidase (murein3px3p) (periplasm) (MLDEP1pp)
   H2O + Two disacharide linked murein units, tripeptide crosslinked tripeptide (A2pm->A2pm) (middle of chain) → Two linked disacharide tripeptide murein units (uncrosslinked, middle of chain)  (periplasm)

3. Murein lytic transglycosylase (murein3p3p) (periplasm) (MLTGY3pp)
   Two linked disacharide tripeptide murein units (uncrosslinked, middle of chain) → 2 N-Acetyl-D-glucosamine(anhydrous)N-Acetylmuramyl-tripeptide  (periplasm)
   Genes: emtA or mltC or Y7U_RS13330 or Y7U_RS22900 or mltA or Y7U_RS14040

4. N-Acetyl-D-glucosamine(anhydrous)N-Acetylmuramyl-tripeptide amidase (periplasm) (AGM3PApp)
   N-Acetyl-D-glucosamine(anhydrous)N-Acetylmuramyl-tripeptide + H2O → L-alanine-D-glutamate-meso-2,6-diaminoheptanedioate + N-Acetyl-D-glucosamine(anhydrous)N-Acetylmuramic acid  (periplasm)
   Genes: Y7U_RS12740 or amiC or Y7U_RS21695

5. Tripeptide (LalaDgluMdap) transport via ABC system (periplasm) (3PEPTabcpp)
   L-alanine-D-glutamate-meso-2,6-diaminoheptanedioate [periplasm] + ATP [cytosol] + H2O [cytosol] → L-alanine-D-glutamate-meso-2,6-diaminoheptanedioate [cytosol] + ADP [cytosol] + H+ [cytosol] + Phosphate [cytosol]
   Genes: Y7U_RS06980 and oppB and Y7U_RS06510 and oppD and Y7U_RS06520

6. L-alanyl-gamma-D-glutamyl-meso-diaminopimelate hydrolase (LADGMDH)
   L-alanine-D-glutamate-meso-2,6-diaminoheptanedioate + H2O → Meso-2,6-Diaminoheptanedioate + L-alanine-D-glutamate  (cytosol)
   Genes: Y7U_RS06955

7. L-alanyl-gamma-glutamate epimerase (ALAGLUE), EC 5.1.1.20
   L-alanine-D-glutamate ⇌ L-alanine-L-glutamate  (cytosol)
   Genes: Y7U_RS06950

8. L-alanyl-gamma-L-glutamate peptidase (LALGP), EC 3.4.13.18
   L-alanine-L-glutamate + H2O → L-Alanine + L-Glutamate  (cytosol)
   Genes: Y7U_RS01210

9. UDP-N-acetylmuramate:L-alanyl-gamma-D-glutamyl-meso-diaminopimelate ligase (UM3PL)
   L-alanine-D-glutamate-meso-2,6-diaminoheptanedioate + ATP + UDP-N-acetylmuramate → ADP + H+ + Phosphate + UDP-N-acetylmuramoyl-L-alanyl-D-gamma-glutamyl-meso-2,6-diaminopimelate  (cytosol)
   Genes: Y7U_RS22015

10. GlcNAc-anhMurNAc transport in via proton symport (periplasm) (AGMt2pp)
   N-Acetyl-D-glucosamine(anhydrous)N-Acetylmuramic acid [periplasm] + H+ [periplasm] → N-Acetyl-D-glucosamine(anhydrous)N-Acetylmuramic acid [cytosol] + H+ [cytosol]
   Genes: ampG

11. N-Acetyl-D-glucosamine(anhydrous)N-Acetylmuramyl beta -1,4-N-acetylglucosaminidase (AGMH)
   N-Acetyl-D-glucosamine(anhydrous)N-Acetylmuramic acid + H2O → N-Acetyl-D-glucosamine + 1,6-anhydrous-N-Acetylmuramate  (cytosol)
   Genes: Y7U_RS05775

12. N-acetylglucosamine kinase (ACGAMK), EC 2.7.1.59
   N-Acetyl-D-glucosamine + ATP → N-Acetyl-D-glucosamine 6-phosphate + ADP + H+  (cytosol)
   Genes: Y7U_RS05835

13. 1,6-anhydrous-N-Acetylmuramate kinase (ANHMK)
   1,6-anhydrous-N-Acetylmuramate + ATP + H2O → N-acetylmuramate 6-phosphate + ADP + H+  (cytosol)
   Genes: anmK

14. GlcNAc-anhMurNAc tripeptide transport in via proton symport (periplasm) (AGM3Pt2pp)
   N-Acetyl-D-glucosamine(anhydrous)N-Acetylmuramyl-tripeptide [periplasm] + H+ [periplasm] → N-Acetyl-D-glucosamine(anhydrous)N-Acetylmuramyl-tripeptide [cytosol] + H+ [cytosol]
   Genes: ampG

15. N-Acetyl-D-glucosamine(anhydrous)N-Acetylmuramyl-tripeptide amidase (AGM3PA)
   N-Acetyl-D-glucosamine(anhydrous)N-Acetylmuramyl-tripeptide + H2O → L-alanine-D-glutamate-meso-2,6-diaminoheptanedioate + N-Acetyl-D-glucosamine(anhydrous)N-Acetylmuramic acid  (cytosol)
   Genes: Y7U_RS00560

16. N-Acetyl-D-glucosamine(anhydrous)N-Acetylmuramyl-tripeptide beta -1,4-N-acetylglucosaminidase (AGM3PH)
   N-Acetyl-D-glucosamine(anhydrous)N-Acetylmuramyl-tripeptide + H2O → N-Acetyl-D-glucosamine + 1,6-anhydrous-N-Acetylmuramyl-tripeptide  (cytosol)
   Genes: Y7U_RS05775

17. Anhydrous-N-Acetylmuramyl-tripeptide amidase (AM3PA)
   1,6-anhydrous-N-Acetylmuramyl-tripeptide + H2O → L-alanine-D-glutamate-meso-2,6-diaminoheptanedioate + 1,6-anhydrous-N-Acetylmuramate  (cytosol)
   Genes: Y7U_RS00560

18. Murein L,D-endopeptidase (murein5px3p) (periplasm) (MLDEP2pp)
   H2O + Two disacharide linked murein units, pentapeptide corsslinked tripeptide (A2pm->A2pm) (middle of chain) → Two linked disacharide pentapeptide and tripeptide murein units (uncrosslinked, middle of chain)  (periplasm)

19. Murein D,D-endopeptidase (murein3px4p) (periplasm) (MDDEP2pp)
   H2O + Two disacharide linked murein units, tripeptide crosslinked tetrapeptide (A2pm->D-ala) (middle of chain) → Two linked disacharide tetrapeptide and tripeptide murein units (uncrosslinked, middle of chain)  (periplasm)
   Genes: Y7U_RS16485 or mepA or pbpG

20. Murein lytic transglycosylase (murein4p3p) (periplasm) (MLTGY2pp)
   Two linked disacharide tetrapeptide and tripeptide murein units (uncrosslinked, middle of chain) → N-Acetyl-D-glucosamine(anhydrous)N-Acetylmuramyl-tripeptide + N-Acetyl-D-glucosamine(anhydrous)N-Acetylmuramyl-tetrapeptide  (periplasm)
   Genes: emtA or Y7U_RS13330 or mltC or Y7U_RS22900 or mltA or Y7U_RS14040

21. N-Acetyl-D-glucosamine(anhydrous)N-Acetylmuramyl-tetrapeptide L,D-carboxypeptidase (periplasmic) (AGM4PCPpp)
   N-Acetyl-D-glucosamine(anhydrous)N-Acetylmuramyl-tetrapeptide + H2O → D-Alanine + N-Acetyl-D-glucosamine(anhydrous)N-Acetylmuramyl-tripeptide  (periplasm)

22. GlcNAc-anhMurNAc tetrapeptide transport in via proton symport (periplasm) (AGM4Pt2pp)
   N-Acetyl-D-glucosamine(anhydrous)N-Acetylmuramyl-tetrapeptide [periplasm] + H+ [periplasm] → N-Acetyl-D-glucosamine(anhydrous)N-Acetylmuramyl-tetrapeptide [cytosol] + H+ [cytosol]
   Genes: ampG

23. N-Acetyl-D-glucosamine(anhydrous)N-Acetylmuramyl-tetrapeptide L,D-carboxypeptidase (AGM4PCP)
   N-Acetyl-D-glucosamine(anhydrous)N-Acetylmuramyl-tetrapeptide + H2O → D-Alanine + N-Acetyl-D-glucosamine(anhydrous)N-Acetylmuramyl-tripeptide  (cytosol)
   Genes: ldcA

24. N-Acetyl-D-glucosamine(anhydrous)N-Acetylmuramyl-tetrapeptide beta -1,4-N-acetylglucosaminidase (AGM4PH)
   N-Acetyl-D-glucosamine(anhydrous)N-Acetylmuramyl-tetrapeptide + H2O → N-Acetyl-D-glucosamine + 1,6-anhydrous-N-Acetylmuramyl-tetrapeptide  (cytosol)
   Genes: Y7U_RS05775

25. Anhydrous-N-Acetylmuramyl-tetrapeptide L,D-carboxypeptidase (AM4PCP)
   1,6-anhydrous-N-Acetylmuramyl-tetrapeptide + H2O → D-Alanine + 1,6-anhydrous-N-Acetylmuramyl-tripeptide  (cytosol)
   Genes: ldcA

26. Anhydrous-N-Acetylmuramyl-tetrapeptide amidase (AM4PA)
   1,6-anhydrous-N-Acetylmuramyl-tetrapeptide + H2O → L-alanine-D-glutamate-meso-2,6-diaminoheptanedioate-D-alanine + 1,6-anhydrous-N-Acetylmuramate  (cytosol)
   Genes: Y7U_RS00560

27. Tetrapeptide L,D-carboxypeptidase (4PCP)
   L-alanine-D-glutamate-meso-2,6-diaminoheptanedioate-D-alanine + H2O → L-alanine-D-glutamate-meso-2,6-diaminoheptanedioate + D-Alanine  (cytosol)
   Genes: ldcA

28. UDP-N-acetylmuramate:L-alanyl-gamma-D-glutamyl-meso-diaminopimelate-D-alanine ligase (UM4PL)
   L-alanine-D-glutamate-meso-2,6-diaminoheptanedioate-D-alanine + ATP + UDP-N-acetylmuramate → ADP + H+ + Phosphate + UDP-N-acetylmuramoyl-L-alanyl-D-gamma-glutamyl-meso-2,6-diaminopimelate-D-alanine  (cytosol)
   Genes: Y7U_RS22015

29. UDP-N-acetylmuramoyl-L-alanyl-D-gamma-glutamyl-meso-2,6-diaminopimelate-D-alanine L,D-carboxypeptidase (UM4PCP)
   H2O + UDP-N-acetylmuramoyl-L-alanyl-D-gamma-glutamyl-meso-2,6-diaminopimelate-D-alanine → D-Alanine + UDP-N-acetylmuramoyl-L-alanyl-D-gamma-glutamyl-meso-2,6-diaminopimelate  (cytosol)
   Genes: ldcA

30. N-Acetyl-D-glucosamine(anhydrous)N-Acetylmuramyl-tetrapeptide amidase (AGM4PA)
   N-Acetyl-D-glucosamine(anhydrous)N-Acetylmuramyl-tetrapeptide + H2O → L-alanine-D-glutamate-meso-2,6-diaminoheptanedioate-D-alanine + N-Acetyl-D-glucosamine(anhydrous)N-Acetylmuramic acid  (cytosol)
   Genes: Y7U_RS00560

31. N-Acetyl-D-glucosamine(anhydrous)N-Acetylmuramyl-tetrapeptide amidase (periplasm) (AGM4PApp)
   N-Acetyl-D-glucosamine(anhydrous)N-Acetylmuramyl-tetrapeptide + H2O → L-alanine-D-glutamate-meso-2,6-diaminoheptanedioate-D-alanine + N-Acetyl-D-glucosamine(anhydrous)N-Acetylmuramic acid  (periplasm)
   Genes: Y7U_RS12740 or amiC or Y7U_RS21695

32. Tetrapeptide L,D-carboxypeptidase (periplasm) (4PCPpp)
   L-alanine-D-glutamate-meso-2,6-diaminoheptanedioate-D-alanine + H2O → L-alanine-D-glutamate-meso-2,6-diaminoheptanedioate + D-Alanine  (periplasm)

33. Tetrapeptide (LalaDgluMdapDala) transport via ABC system (periplasm) (4PEPTabcpp)
   L-alanine-D-glutamate-meso-2,6-diaminoheptanedioate-D-alanine [periplasm] + ATP [cytosol] + H2O [cytosol] → L-alanine-D-glutamate-meso-2,6-diaminoheptanedioate-D-alanine [cytosol] + ADP [cytosol] + H+ [cytosol] + Phosphate [cytosol]
   Genes: Y7U_RS06500 and oppB and Y7U_RS06510 and oppD and Y7U_RS06520

34. Murein D,D-endopeptidase (murein5px4p) (periplasm) (MDDEP3pp)
   H2O + Two disacharide linked murein units, pentapeptide crosslinked tetrapeptide (A2pm->D-ala) (middle of chain) → Two linked disacharide pentapeptide and tetrapeptide murein units (uncrosslinked, middle of chain)  (periplasm)
   Genes: Y7U_RS16485 or mepA or pbpG

35. Murein D,D-endopeptidase (murein4px4px4p) (periplasm) (MDDEP4pp)
   H2O + Three disacharide linked murein units (tetrapeptide crosslinked tetrapeptide (A2pm->D-ala) & tetrapeptide corsslinked tetrapeptide (A2pm->D-ala)) (middle of chain) → Three disacharide linked murein units (tetrapeptide crosslinked tetrapeptide (A2pm->D-ala), one uncrosslinked tetrapaptide) (middle of chain)  (periplasm)
   Genes: Y7U_RS16485 or mepA or pbpG

36. Murein lytic transglycosylase (murein4px4p4p) (periplasm) (MLTGY4pp)
   Three disacharide linked murein units (tetrapeptide crosslinked tetrapeptide (A2pm->D-ala), one uncrosslinked tetrapaptide) (middle of chain) → N-Acetyl-D-glucosamine(anhydrous)N-Acetylmuramyl-tetrapeptide + Two disacharide linked murein units, tetrapeptide corsslinked tetrapeptide (A2pm->D-ala) (middle of chain)  (periplasm)
   Genes: Y7U_RS14040 or emtA or mltC or Y7U_RS13330 or Y7U_RS22900 or mltA

37. Murein D,D-endopeptidase (murein4px4p) (periplasm) (MDDEP1pp)
   H2O + Two disacharide linked murein units, tetrapeptide corsslinked tetrapeptide (A2pm->D-ala) (middle of chain) → Two linked disacharide tetrapeptide murein units (uncrosslinked, middle of chain)  (periplasm)
   Genes: Y7U_RS16485 or mepA or pbpG

38. Murein lytic transglycosylase (murein4p4p) (periplasm) (MLTGY1pp)
   Two linked disacharide tetrapeptide murein units (uncrosslinked, middle of chain) → 2 N-Acetyl-D-glucosamine(anhydrous)N-Acetylmuramyl-tetrapeptide  (periplasm)
   Genes: Y7U_RS13330 or mltC or Y7U_RS22900 or mltA or Y7U_RS14040 or emtA